MNXR198283: Acetate transport via diffusion (extracellular to periplasm)

Reaction: acetate [side 1] = acetate [side 2]
Mass and charge balanced. Transport between compartments.

The same reaction in each source database:
- BiGG ACtex (Acetate transport via diffusion (extracellular to periplasm)): Acetate [periplasm] = Acetate [extracellular]
- BiGG ACtg (Acetate transport, Golgi apparatus): Acetate [Golgi] = Acetate [cytosol]
- BiGG ACth (Acetate transport, chloroplast): Acetate [chloroplast] = Acetate [cytosol]
- BiGG ACtm (Acetate transport mitochondrial): Acetate [mitochondrion] = Acetate [cytosol]
- BiGG ACtp (Acetate transport peroxisomal): Acetate [peroxisome] = Acetate [cytosol]
- BiGG ACtr (Acetate transporter): Acetate [cytosol] = Acetate [extracellular]
- BiGG ACts (Acetate transport, eyespot): Acetate [s] = Acetate [chloroplast]
- BiGG DM_ac_c (Modeling: demand reaction (ac c)): Acetate [model boundary] = Acetate [cytosol]
- BiGG EX_ac_e (Acetate exchange): Acetate [model boundary] = Acetate [extracellular]
- MetaCyc TRANS-RXN-455: acetic acid [outside] => acetic acid [inside]
- SABIO-RK 12184: Acetate [inside] <=> Acetate [outside]
- ModelSEED rxn08063 (Acetate transport via diffusion (extracellular to periplasm); ACtex; Acetate transport via diffusion; EX_ac_e; RXN0-1981.cp; R_TCP32; Transport of acetate; acetate transport; transport of acetate (passive)): Acetate [inside] = Acetate [outside]
- ModelSEED rxn09787 (Transport of acetate, mitochondrial; Acetate transport via diffusion; EX_ac_e; RXN0-1981.cp; R_TCP32; Transport of acetate; U122; acetate transport; transport of acetate (passive)): Acetate [inside] = Acetate [outside]
- ModelSEED rxn09866 (acetate transport, peroxisomal; ACtp; Acetate transport via diffusion; EX_ac_e; RXN0-1981.cp; R_TCP32; Transport of acetate; acetate transport; transport of acetate (passive)): Acetate [inside] = Acetate [outside]
- ModelSEED rxn10904 (TRANS-RXNAVI-26408.ce.brachyexp.ACET_ACET; Acetate transport via diffusion; EX_ac_e; RXN0-1981.cp; R_TCP32; Transport of acetate; acetate transport; transport of acetate (passive)): Acetate [outside] = Acetate [inside]
- ModelSEED rxn28609 (RXN0-1981.cp; Acetate transport via diffusion; EX_ac_e; R_TCP32; Transport of acetate; acetate transport; transport of acetate (passive)): Acetate [outside] = Acetate [inside]
- ModelSEED rxn31359 (R_TCP32; Acetate transport via diffusion; EX_ac_e; RXN0-1981.cp; Transport of acetate; acetate transport; transport of acetate (passive)): Acetate [inside] = Acetate [outside]
- VMH ACtex: Acetate [extracellular] => Acetate [periplasm]
- VMH ACtg: Acetate [cytosol] => Acetate [Golgi]
- VMH ACtr: Acetate [extracellular] => Acetate [cytosol]
- VMH ACtrpp: Acetate [periplasm] => Acetate [cytosol]
- VMH HMR_9679: Acetate [peroxisome] => Acetate [cytosol]
